EC 3.1.3.8: 3-phytase

Reaction catalysed:
- 1D-myo-inositol hexakisphosphate + H2O = 1D-myo-inositol 1,2,4,5,6-pentakisphosphate + phosphate
Other names: 1-phytase; myo-inositol-hexakisphosphate 3-phosphohydrolase; phytase; phytate 1-phosphatase; phytate 3-phosphatase; phytate 6-phosphatase
Class: Hydrolases (EC 3.-.-.-) > Acting on ester bonds (EC 3.1.-.-) > Phosphoric monoester hydrolases (EC 3.1.3.-)
Rhea reactions: 1D-myo-inositol hexakisphosphate + H2O = 1D-myo-inositol 1,2,4,5,6-pentakisphosphate + phosphate (RHEA:16989)
Cofactors recorded on its proteins: Ca(2+) (1)

Swiss-Prot proteins (19 in 16 organisms):
- Aspergillus awamori (Black koji mold): phyA (P34753), phyB (P34755)
- Aspergillus ficuum: phyB (P81440)
- Aspergillus fumigatus (strain ATCC MYA-4609 / CBS 101355 / FGSC A1100 / Af293) (Neosartorya fumigata): phyA (O00092)
- Aspergillus nidulans (strain FGSC A4 / ATCC 38163 / CBS 112.46 / NRRL 194 / M139) (Emericella nidulans): phyA (O00093)
- Aspergillus niger: phyA (P34752), phyB (P34754)
- Aspergillus oryzae (strain ATCC 42149 / RIB 40) (Yellow koji mold): phyA (Q9C1T1)
- Aspergillus terreus: phyA (O00085), phyA (O00100)
- Aspergillus terreus (strain NIH 2624 / FGSC A1156): phyA (Q0CLV1)
- Bacillus sp. (strain DS11): phy (O66037)
- Bacillus subtilis: phyC (O31097)
- Bacillus subtilis (strain 168): phy (P42094)
- Candida albicans (strain SC5314 / ATCC MYA-2876) (Yeast): PHO112 (A0A1D8PS71)
- Neurospora crassa (strain ATCC 24698 / 74-OR23-1A / CBS 708.71 / DSM 1257 / FGSC 987): pht-1 (Q7S9V5)
- Penicillium oxalicum: phyA (Q6YNE9)
- Thermothelomyces thermophilus (Myceliophthora thermophila): PHYA (O00107)
- Trichophyton mentagrophytes (strain ATCC MYA-4681 / CBS 112371) (Arthroderma benhamiae): ARB_05933 (D4ANW6)
